# ITGA4
Type: protein
Organism: Homo sapiens
Identifier: P13612
Protein name: Integrin alpha-4

Curated causal relations that act on it:
- PRKACA (cAMP-dependent protein kinase catalytic subunit alpha) up-regulates the activity of ITGA4 by phosphorylation at Ser1021 (QEENRRDsWSYINSK).
  Evidence (PMID 11533025; Homo sapiens, T-lymphocyte): PKA phosphorylationin vitro blocks the binding of the alpha4 tail to paxillin. A mutation that mimics alpha4 phosphorylation disrupts paxillin binding and promotes cell spreading